5 reactions in ModelSEED biochemistry, ordered through shared intermediates.

1. rxn23932 | RXN-4342.c | O2 + 2 H+ + 1,8-Cineol => H2O + 6-endo-Hydroxycineole
2. rxn02147 | 6-endo-hydroxycineole:NAD+ 6-oxidoreductase | NAD + 6-endo-Hydroxycineole <=> NADH + H+ + 6-Oxocineole | EC 1.1.1.241
3. rxn02148 | 6-Oxocineole,NADPH:oxygen oxidoreductase | NADPH + O2 + H+ + 6-Oxocineole => H2O + NADP + 1,6,6-Trimethyl-2,7-dioxabicyclo[3.2.2]nonan-3-one | EC 1.14.13.51
4. rxn11611 | R04578 | 1,6,6-Trimethyl-2,7-dioxabicyclo[3.2.2]nonan-3-one => 4,5-Dihydro-5,5-dimethyl-4-(3-oxobutyl)furan-2(3H)-one
5. rxn40812 | unnamed reaction | O2 + 1,8-Cineol + Donor-H2 <=> H2O + 6-endo-Hydroxycineole + Acceptor

Name of this MetaCyc pathway: 1,8-cineole degradation
Classes: Terpenoid Degradation; Secondary Metabolite Degradation; Degradation/Utilization/Assimilation